MNXR188033: reaction in the MetaNetX namespace

Reaction: 20-oxo-5-O-beta-D-mycaminosyltylonolide (MNXM146069) + 2 Oxidized-ferredoxins (MNXM588581) + 2 H2O (WATER) = 20-hydroxy-5-O-mycaminosyltylactone (MNXM147750) + 2 H(+) (MNXM1) + 2 Reduced-ferredoxins (MNXM681091) + O2 (MNXM735438)
Mass and charge balanced.
Compounds:
- 20-oxo-5-O-beta-D-mycaminosyltylonolide (MNXM146069; chebi:76803), C31H52NO9, charge 1, SMILES CC[C@H]1OC(=O)C[C@@H](O)[C@H](C)[C@@H](O[C@@H]2O[C@H](C)[C@@H](O)[C@H]([NH+](C)C)[C@H]2O)[C@@H](CC=O)C[C@@H](C)C(=O)/C=C/C(C)=C/[C@@H]1C
- Oxidized-ferredoxins (MNXM588581; seedM:cpd27757), Fe2S2*8, charge 6, SMILES [*][*][Fe+3]1([*][*])S[Fe+3]([*][*])([*][*])S1
- H2O (WATER; mnx:WATER), H2O, charge 0, SMILES [H]O[H]
- 20-hydroxy-5-O-mycaminosyltylactone (MNXM147750; metacycM:CPD-15946), C31H54NO9, charge 1, SMILES CC[C@H]1OC(=O)C[C@@H](O)[C@H](C)[C@@H](O[C@@H]2O[C@H](C)[C@@H](O)[C@H]([NH+](C)C)[C@H]2O)[C@@H](CCO)C[C@@H](C)C(=O)/C=C/C(C)=C/[C@@H]1C
- H(+) (MNXM1; mnx:PROTON), H, charge 1, SMILES [H+]
- Reduced-ferredoxins (MNXM681091; seedM:cpd28082), Fe2S2*8, charge 5, SMILES [*][*][Fe+2]1([*][*])S[Fe+3]([*][*])([*][*])S1
- O2 (MNXM735438; chebi:15379), O2, charge 0, SMILES O=O

The same reaction in each source database:
- ModelSEED rxn48491: O2 + 2 H+ + 2 Reduced-ferredoxins + 20-dehydro,23-deoxy-O-mycaminosyltylonolide = 2 H2O + 2 Oxidized-ferredoxins + 20-Oxo-5-O-beta-mycaminosyltylactone
